# RAD51B-RAD51C complex

Organism: Homo sapiens

## Subunits
DNA repair protein RAD51 homolog 3 (RAD51C, UniProt O43502). Essential for the homologous recombination (HR) pathway of DNA repair. Involved in the homologous recombination repair (HRR) pathway of double-stranded DNA breaks arising during DNA replication or induced by DNA-damaging agents. Part of the RAD21 paralog protein complexes BCDX2 and CX3 which act at different stages of the BRCA1-BRCA2-dependent HR pathway. Upon DNA damage, BCDX2 seems to act downstream of BRCA2 recruitment and upstream of RAD51 recruitment; CX3 seems to act downstream of RAD51 recruitment; both complexes bind predominantly to the intersection of the four duplex arms of the Holliday junction (HJ) and to junction of replication forks. The BCDX2 complex was originally reported to bind single-stranded DNA, single-stranded gaps in duplex DNA and specifically to nicks in duplex DNA. The BCDX2 subcomplex RAD51B:RAD51C exhibits single-stranded DNA-dependent ATPase activity suggesting an involvement in early stages of the HR pathway. Involved in RAD51 foci formation in response to DNA damage suggesting an involvement in early stages of HR probably in the invasion step. Has an early function in DNA repair in facilitating phosphorylation of the checkpoint kinase CHEK2 and thereby transduction of the damage signal, leading to cell cycle arrest and HR activation. Participates in branch migration and HJ resolution and thus is important for processing HR intermediates late in the DNA repair process; the function may be linked to the CX3 complex. Part of a PALB2-scaffolded HR complex containing BRCA2 and which is thought to play a role in DNA repair by HR. Protects RAD51 from ubiquitin-mediated degradation that is enhanced following DNA damage. Plays a role in regulating mitochondrial DNA copy number under conditions of oxidative stress in the presence of RAD51 and XRCC3. Contributes to DNA cross-link resistance, sister chromatid cohesion and genomic stability. Involved in maintaining centrosome number in mitosis.
DNA repair protein RAD51 homolog 2 (RAD51B, UniProt O15315). Involved in the homologous recombination repair (HRR) pathway of double-stranded DNA breaks arising during DNA replication or induced by DNA-damaging agents. May promote the assembly of presynaptic RAD51 nucleoprotein filaments. Binds single-stranded DNA and double-stranded DNA and has DNA-dependent ATPase activity. Part of the RAD21 paralog protein complex BCDX2 which acts in the BRCA1-BRCA2-dependent HR pathway. Upon DNA damage, BCDX2 acts downstream of BRCA2 recruitment and upstream of RAD51 recruitment. BCDX2 binds predominantly to the intersection of the four duplex arms of the Holliday junction and to junction of replication forks. The BCDX2 complex was originally reported to bind single-stranded DNA, single-stranded gaps in duplex DNA and specifically to nicks in duplex DNA. The BCDX2 subcomplex RAD51B:RAD51C exhibits single-stranded DNA-dependent ATPase activity suggesting an involvement in early stages of the HR pathway.